Chenodeoxycholoyl-CoA (cpd03164) in ModelSEED biochemistry

formula C45H70N7O19P3S, charge -4, mass 1138.0; SMILES C[C@H](CCC(=O)SCCNC(=O)CCNC(=O)[C@H](O)C(C)(C)COP(=O)([O-])OP(=O)([O-])OC[C@H]1O[C@@H](n2cnc3c(N)ncnc32)[C@H](O)[C@@H]1OP(=O)([O-])[O-])[C@H]1CC[C@H]2[C@@H]3[C@H](O)C[C@@H]4C[C@H](O)CC[C@]4(C)[C@H]3CC[C@]12C; InChIKey IIWDDMINEZBCTG-RUAADODMSA-J

Synonyms: 3alpha,7alpha-Dihydroxy-5beta-cholanoyl-CoA; 3alpha,7alpha-dihydroxy-5beta-cholanoyl-CoA; chenodeoxychololyl-CoA; chenodeoxycholoyl-coenzyme A(4-)

KEGG C05337; MetaCyc CPD-10556; ChEBI 62989; BiGG dgcholcoa

Formed in:
- ATP + CoA + Chenodiol <=> PPi + AMP + Chenodeoxycholoyl-CoA (rxn02794, EC 6.2.1.7)
- CoA + 3alpha,7alpha-Dihydroxy-5beta-cholestanoyl-CoA => Propionyl-CoA + Chenodeoxycholoyl-CoA (rxn03128)
- CoA + 3alpha,7alpha-dihydroxy-24-oxo-5beta-cholestanoyl CoA <=> Propionyl-CoA + Chenodeoxycholoyl-CoA (rxn25889, EC 2.3.1.176)
- H2O + CoA + 3alpha,7alpha-Dihydroxy-5beta-cholestanoyl-CoA => 4 H+ + Propionyl-CoA + Chenodeoxycholoyl-CoA (rxn32881, EC 2.3.1.16)
- Chenodiol + lithocholoyl-CoA <=> Lithocholate + Chenodeoxycholoyl-CoA (rxn53564)
Consumed in:
- Propionyl-CoA + Chenodeoxycholoyl-CoA <=> CoA + 3alpha,7alpha-Dihydroxy-5beta-24-oxocholestanoyl-CoA (rxn14138, EC 2.3.1.176)
- Glycine + Chenodeoxycholoyl-CoA <=> CoA + H+ + Glycochenodeoxycholate (rxn14193, EC 2.3.1.65)
- Taurine + Chenodeoxycholoyl-CoA <=> CoA + H+ + Taurochenodeoxycholate (rxn14228, EC 2.3.1.65)
- H2O + Chenodeoxycholoyl-CoA => CoA + H+ + Chenodiol (rxn14344, EC 3.1.2.27)
- Glycine + Chenodeoxycholoyl-CoA <=> CoA + H+ + Chenodeoxyglycocholate (rxn25891, EC 2.3.1.65)
- NAD + Chenodeoxycholoyl-CoA <=> NADH + H+ + 3-oxochenodeoxycholoyl-CoA (rxn46416)